Organism: Bos taurus
Type: enzyme
General function: Amino acid transport and metabolism

## Associated metabolites
trans-Aconitic acid

Protein: SLC7A10 protein (gene SLC7A10, UniProt A6QQF2, BMDBP01726)